Doxorubicin (part 6 of 10)
Mus musculus, Comparative Toxicogenomics Database, MeSH D004317

- Nanotubes, Carbon promotes the reaction [Doxorubicin results in increased expression of RELA protein modified form] (PMID 32068018)
- Niclosamide inhibits the reaction [Doxorubicin results in increased expression of RELA protein modified form] (PMID 28318631)
- TLR2 gene mutant form inhibits the reaction [Doxorubicin results in increased activity of RELA protein] (PMID 15505089)
- GSK2795039 inhibits the reaction [Doxorubicin results in increased phosphorylation of RIPK1 protein] (PMID 36764612)
- SIRT6 protein promotes the reaction [Doxorubicin results in decreased expression of RIPK1 protein] (PMID 34713381)
- GSK2795039 inhibits the reaction [Doxorubicin results in increased phosphorylation of RIPK3 protein] (PMID 36764612)
- [Doxorubicin co-treated with Dexrazoxane] results in decreased expression of ROPN1 mRNA (PMID 26873546)
- Doxorubicin promotes the reaction [AZD 6244 results in decreased phosphorylation of RPS6KA1 protein] (PMID 17876044)
- sodium nitrate inhibits the reaction [Doxorubicin affects the expression of SERPINA1C protein] (PMID 21251210)
- Folic Acid inhibits the reaction [Doxorubicin results in increased expression of SERPINA3N mRNA] (PMID 28608983)
- Niclosamide inhibits the reaction [Doxorubicin results in increased expression of SERPINE1 mRNA] (PMID 28318631)
- 6-chloro-2,3,4,9-tetrahydro-1H-carbazole-1-carboxamide inhibits the reaction [Resveratrol inhibits the reaction [Doxorubicin results in decreased activity of SIRT1 protein]] (PMID 25665036, 26450947)
- beta-lapachone inhibits the reaction [Doxorubicin results in decreased expression of SIRT1 protein] (PMID 37867446)
- naringin inhibits the reaction [Doxorubicin results in decreased expression of SIRT1 protein] (PMID 36811345)
- Resveratrol inhibits the reaction [Doxorubicin results in decreased activity of SIRT1 protein] (PMID 25665036, 26450947)
- SIRT1 protein affects the reaction [Doxorubicin results in increased expression of TGFB1 protein] (PMID 37030624)
- SIRT1 protein affects the reaction [Doxorubicin results in increased expression of TRP53 protein] (PMID 36811345)
- SIRT1 protein affects the reaction [naringin inhibits the reaction [Doxorubicin results in increased expression of TRP53 protein]] (PMID 36811345)
- SIRT1 protein affects the susceptibility to Doxorubicin (PMID 37030624)
- sirtinol inhibits the reaction [Resveratrol inhibits the reaction [Doxorubicin results in decreased activity of SIRT1 protein]] (PMID 25665036, 26450947)
- SC-66 compound affects the reaction [SIRT4 protein affects the reaction [Doxorubicin affects the expression of SQSTM1 protein]] (PMID 35134463)
- Sirolimus affects the reaction [SIRT4 protein affects the reaction [Doxorubicin affects the expression of SQSTM1 protein]] (PMID 35134463)
- SIRT4 protein affects the reaction [Doxorubicin affects the expression of SQSTM1 protein] (PMID 35134463)
- SIRT4 protein results in decreased susceptibility to Doxorubicin (PMID 35134463)
- Doxorubicin results in decreased expression of and results in decreased activity of SIRT6 protein (PMID 38395252)
- SIRT6 gene mutant form promotes the reaction [Doxorubicin results in increased expression of SOD2 mRNA] (PMID 34713381)
- SIRT6 gene mutant form results in increased susceptibility to Doxorubicin (PMID 34713381)
- SIRT6 protein inhibits the reaction [Doxorubicin results in increased expression of TNF mRNA] (PMID 38395252)
- SIRT6 protein inhibits the reaction [Doxorubicin results in increased expression of TRP53 mRNA] (PMID 38395252)
- Ergothioneine inhibits the reaction [SLC22A4 protein results in increased abundance of and results in increased localization of Doxorubicin] (PMID 37453608)
- SLC22A4 protein results in increased abundance of and results in increased localization of Doxorubicin (PMID 37453608)
- Carnitine inhibits the reaction [SLC22A5 protein results in increased abundance of and results in increased localization of Doxorubicin] (PMID 37453608)
- SLC22A5 protein results in increased abundance of and results in increased localization of Doxorubicin (PMID 37453608)
- [Doxorubicin co-treated with Dexrazoxane] results in increased expression of SLC25A26 mRNA (PMID 26873546)
- [Doxorubicin co-treated with Dexrazoxane] results in increased expression of SLC25A3 mRNA (PMID 26873546)
- [Doxorubicin co-treated with Dexrazoxane] results in increased expression of SLC25A34 mRNA (PMID 26873546)
- [Doxorubicin co-treated with Dexrazoxane] results in increased expression of SLC25A42 mRNA (PMID 26873546)
- [Doxorubicin co-treated with Dexrazoxane] results in increased expression of SLC25A47 mRNA (PMID 26873546)
- [Doxorubicin co-treated with Dexrazoxane] results in decreased expression of SLC25A5 mRNA (PMID 26873546)
- corosolic acid inhibits the reaction [Doxorubicin results in decreased expression of SLC2A1 mRNA] (PMID 34296331)
- corosolic acid inhibits the reaction [Doxorubicin results in decreased expression of SLC2A4 mRNA] (PMID 34296331)
- Niclosamide inhibits the reaction [Doxorubicin results in increased phosphorylation of SMAD3 protein] (PMID 28318631)
- [Doxorubicin results in increased activity of SMPD1 protein] promotes the reaction [TNFSF10 protein binds to TNFSF10 protein] (PMID 17520194)
- SMPD1 gene mutant form results in increased uptake of Doxorubicin (PMID 16439991)
- Niclosamide inhibits the reaction [Doxorubicin results in increased expression of SNAI1 mRNA] (PMID 28318631)
- [Doxorubicin co-treated with Cyclophosphamide] results in increased expression of SOD1 protein (PMID 29228376)
- Doxycycline inhibits the reaction [Doxorubicin results in decreased expression of SOD1 protein] (PMID 17673183)
- Resveratrol inhibits the reaction [Doxorubicin results in decreased expression of SOD1 protein] (PMID 36925030)
- Carbon Monoxide inhibits the reaction [Doxorubicin results in decreased expression of SOD2 protein] (PMID 18037988)
- epalrestat analog inhibits the reaction [Doxorubicin results in decreased expression of SOD2 protein] (PMID 37257577)
- epalrestat inhibits the reaction [Doxorubicin results in decreased expression of SOD2 protein] (PMID 37257577)
- [Fluvastatin co-treated with Doxorubicin] results in increased expression of SOD2 protein (PMID 19147586)
- naringin inhibits the reaction [Doxorubicin results in decreased expression of SOD2 protein] (PMID 36811345)
- Resveratrol inhibits the reaction [Doxorubicin results in decreased expression of SOD2 protein] (PMID 23695218)
- sodium nitrate inhibits the reaction [Doxorubicin results in increased expression of SOD2 protein] (PMID 21251210)
- [TRP53 protein results in decreased expression of SOD2 mRNA] which results in increased susceptibility to Doxorubicin (PMID 10969820)
- [Doxorubicin co-treated with Dexrazoxane] results in decreased expression of SPATA19 mRNA (PMID 26873546)
- 3,8-dihydroxy-6H-dibenzo(b,d)pyran-6-one inhibits the reaction [Doxorubicin results in increased expression of SQSTM1 protein] (PMID 39725191)
- Canagliflozin inhibits the reaction [Doxorubicin results in increased expression of SQSTM1 protein] (PMID 39631538)
- corosolic acid inhibits the reaction [Doxorubicin results in increased expression of SQSTM1 protein] (PMID 34296331)
- Hydroxychloroquine inhibits the reaction [Canagliflozin inhibits the reaction [Doxorubicin results in increased expression of SQSTM1 protein]] (PMID 39631538)
- Doxorubicin promotes the reaction [thymoquinone results in decreased phosphorylation of SRC protein] (PMID 34605108)
- thymoquinone inhibits the reaction [Doxorubicin results in increased phosphorylation of SRC protein] (PMID 34605108)
- sodium nitrate inhibits the reaction [Doxorubicin results in increased expression of SRL protein] (PMID 21251210)
- ST3GAL5 protein results in decreased susceptibility to Doxorubicin (PMID 16571667)
- [Doxorubicin co-treated with Dexrazoxane] results in decreased expression of STAR mRNA (PMID 26873546)
- Doxorubicin promotes the reaction [thymoquinone results in decreased phosphorylation of STAT3 protein] (PMID 34605108)
- STAT3 gene mutant form promotes the reaction [Doxorubicin results in increased expression of XRCC5 protein] (PMID 24812279)
- STAT3 gene mutant form promotes the reaction [Doxorubicin results in increased expression of XRCC6 protein] (PMID 24812279)
- STAT3 gene mutant form results in increased susceptibility to Doxorubicin (PMID 15781265, 24812279)
- [STAT3 gene mutant form results in increased susceptibility to Doxorubicin] which results in increased expression of XRCC5 protein (PMID 24812279)
- [STAT3 gene mutant form results in increased susceptibility to Doxorubicin] which results in increased expression of XRCC6 protein (PMID 24812279)
- STAT3 protein results in decreased susceptibility to Doxorubicin (PMID 11524388)
- STAT3 protein results in increased susceptibility to Doxorubicin (PMID 10618415)
- thymoquinone inhibits the reaction [Doxorubicin results in increased phosphorylation of STAT3 protein] (PMID 34605108)
- TRP53 mutant form inhibits the reaction [Doxorubicin results in increased phosphorylation of STAT3 protein] (PMID 24812279)
- [Doxorubicin co-treated with Folic Acid] results in decreased expression of STFA1 mRNA (PMID 28608983)
- [Doxorubicin co-treated with Dexrazoxane] results in increased expression of SUCLA2 mRNA (PMID 26873546)
- sodium nitrate inhibits the reaction [Doxorubicin results in decreased expression of SUCLG2 protein] (PMID 21251210)
- TBXA2R gene mutant form affects the susceptibility to Doxorubicin (PMID 19643929)
- GSK2795039 inhibits the reaction [Doxorubicin results in increased expression of TGFB1 protein] (PMID 36764612)
- SRT1720 inhibits the reaction [Doxorubicin results in increased expression of TGFB1 protein] (PMID 37030624)
- TLR2 gene mutant form inhibits the reaction [Doxorubicin results in increased expression of TNF protein] (PMID 15505089)
- TLR2 gene mutant form results in decreased susceptibility to Doxorubicin (PMID 15505089)
- Nanotubes, Carbon promotes the reaction [Doxorubicin results in increased expression of TLR4 protein] (PMID 32068018)
- TLR4 protein affects the susceptibility to Doxorubicin (PMID 18321777)
- 3,3'-diindolylmethane inhibits the reaction [Doxorubicin results in increased expression of TNF mRNA] (PMID 38327044)
- 3,3'-diindolylmethane inhibits the reaction [Doxorubicin results in increased expression of TNF protein] (PMID 38327044)
- beta-lapachone inhibits the reaction [Doxorubicin results in increased expression of TNF mRNA] (PMID 37867446)
- Bosentan inhibits the reaction [Doxorubicin results in increased expression of TNF protein] (PMID 17974986)
- cibinetide inhibits the reaction [Doxorubicin results in increased expression of TNF protein] (PMID 32335150)
- Doxorubicin results in increased expression of and results in increased secretion of TNF protein (PMID 18321777, 37257577)
- epalrestat analog inhibits the reaction [Doxorubicin results in increased expression of and results in increased secretion of TNF protein] (PMID 37257577)
- epalrestat analog inhibits the reaction [Doxorubicin results in increased secretion of TNF protein] (PMID 37257577)
- epalrestat inhibits the reaction [Doxorubicin results in increased secretion of TNF protein] (PMID 37257577)
- Exenatide inhibits the reaction [Doxorubicin results in increased expression of TNF mRNA] (PMID 30885636)
- Genistein inhibits the reaction [Doxorubicin results in increased expression of TNF protein] (PMID 30734460)
- indole-3-carbinol inhibits the reaction [Doxorubicin results in increased expression of TNF protein] (PMID 29775573)
- Lovastatin inhibits the reaction [Doxorubicin results in increased expression of TNF mRNA] (PMID 22712078)
- Meloxicam inhibits the reaction [Doxorubicin results in increased expression of TNF protein] (PMID 24799355)
- Nanotubes, Carbon promotes the reaction [Doxorubicin results in increased expression of TNF protein] (PMID 32068018)
- naringin inhibits the reaction [Doxorubicin results in increased expression of TNF mRNA] (PMID 36811345)
- Niclosamide inhibits the reaction [Doxorubicin results in increased expression of TNF mRNA] (PMID 28318631)
- tetrathiomolybdate inhibits the reaction [Doxorubicin results in increased expression of TNF protein] (PMID 16242529)
- TNF protein modified form results in increased susceptibility to Doxorubicin (PMID 15466213)
- [Vancomycin co-treated with Neomycin co-treated with Cilastatin, Imipenem Drug Combination] inhibits the reaction [Doxorubicin results in increased expression of TNF protein] (PMID 32068018)
- [Vancomycin co-treated with Neomycin co-treated with Cilastatin, Imipenem Drug Combination] inhibits the reaction [Nanotubes, Carbon promotes the reaction [Doxorubicin results in increased expression of TNF protein]] (PMID 32068018)
- TNFRSF1A protein affects the susceptibility to Doxorubicin (PMID 16618758)
- TNFRSF1B protein affects the susceptibility to Doxorubicin (PMID 16618758)
- [Dexrazoxane co-treated with Doxorubicin] results in increased expression of TNNI3 protein (PMID 30517846)
- Interleukin 1 Receptor Antagonist Protein inhibits the reaction [Doxorubicin results in increased expression of TNNI3 protein] (PMID 20599921)
- Methimazole affects the reaction [Doxorubicin results in increased activity of TNNI3 protein] (PMID 19577608)
- qiangxin inhibits the reaction [Doxorubicin results in increased expression of TNNI3 protein] (PMID 36805482)
- tetrathiomolybdate inhibits the reaction [Doxorubicin results in increased expression of TNNI3 protein] (PMID 16242529)
- Dexrazoxane inhibits the reaction [Doxorubicin results in increased secretion of TNNT2 protein] (PMID 26873546)
- epalrestat analog inhibits the reaction [Doxorubicin results in increased expression of TNNT2 protein] (PMID 37257577)
- epalrestat inhibits the reaction [Doxorubicin results in increased expression of TNNT2 protein] (PMID 37257577)
- Zinc inhibits the reaction [Doxorubicin results in increased secretion of TNNT2 protein] (PMID 17382496)
- Lovastatin inhibits the reaction [Doxorubicin results in increased expression of TOP2A mRNA] (PMID 22712078)
- TOP2B protein affects the susceptibility to Doxorubicin (PMID 17875725)
- Doxorubicin promotes the reaction [[Bortezomib co-treated with Chloroquine] results in increased expression of TRIB3 protein] (PMID 30482226)
- Doxorubicin promotes the reaction [Bortezomib results in increased expression of TRIB3 protein] (PMID 30482226)
- Doxorubicin promotes the reaction [Chloroquine results in increased expression of TRIB3 protein] (PMID 30482226)
- 6-chloro-2,3,4,9-tetrahydro-1H-carbazole-1-carboxamide inhibits the reaction [Resveratrol inhibits the reaction [Doxorubicin results in increased expression of TRIM63 protein]] (PMID 25665036, 26450947)
- epalrestat analog inhibits the reaction [Doxorubicin results in increased expression of TRIM63 protein] (PMID 37257577)
- epalrestat inhibits the reaction [Doxorubicin results in increased expression of TRIM63 protein] (PMID 37257577)
- Resveratrol inhibits the reaction [Doxorubicin results in increased expression of TRIM63 protein] (PMID 25665036, 26450947)
- sirtinol inhibits the reaction [Resveratrol inhibits the reaction [Doxorubicin results in increased expression of TRIM63 protein]] (PMID 25665036, 26450947)
- 6-chloro-2,3,4,9-tetrahydro-1H-carbazole-1-carboxamide inhibits the reaction [Resveratrol inhibits the reaction [Doxorubicin results in increased expression of TRP53 protein]] (PMID 25665036)
- Celecoxib promotes the reaction [Doxorubicin results in increased expression of TRP53 protein] (PMID 15458769)
- Diclofenac promotes the reaction [Doxorubicin results in increased expression of TRP53 protein] (PMID 15458769)
- Doxorubicin promotes the reaction [TDP 665759 results in increased expression of TRP53 protein] (PMID 16432175)
- Doxorubicin results in increased expression of and results in increased phosphorylation of TRP53 protein (PMID 14766674)
- Doxorubicin results in increased phosphorylation of and results in increased activity of TRP53 protein (PMID 22242153)
- naringin inhibits the reaction [Doxorubicin results in increased expression of TRP53 protein] (PMID 36811345)
- pifithrin inhibits the reaction [Doxorubicin results in increased expression of and results in increased phosphorylation of TRP53 protein] (PMID 14766674)
- Resveratrol inhibits the reaction [Doxorubicin results in increased expression of TRP53 protein] (PMID 22763982, 25665036)
- sirtinol inhibits the reaction [Resveratrol inhibits the reaction [Doxorubicin results in increased expression of TRP53 protein]] (PMID 25665036)
- sulforaphane inhibits the reaction [TRP53 gene mutant form results in decreased susceptibility to Doxorubicin] (PMID 16843502, 17404018)
- sulforaphane inhibits the reaction [TRP53 gene polymorphism results in decreased susceptibility to Doxorubicin] (PMID 16843502)
- TDP 665759 promotes the reaction [Doxorubicin results in increased expression of TRP53 protein] (PMID 16432175)
- TRP53 gene mutant form results in decreased susceptibility to Doxorubicin (PMID 16013437, 16843502, 17404018)
- TRP53 gene polymorphism results in decreased susceptibility to Doxorubicin (PMID 16843502)
- TRP53 protein mutant form affects the susceptibility to Doxorubicin (PMID 24812279)
- TRP53 protein mutant form promotes the reaction [Doxorubicin results in increased expression of XRCC5 protein] (PMID 24812279)
- TRP53 protein mutant form promotes the reaction [Doxorubicin results in increased expression of XRCC6 protein] (PMID 24812279)
- TRP53 protein mutant form results in decreased susceptibility to Doxorubicin (PMID 19103993)
- TRP53 protein results in increased susceptibility to Doxorubicin (PMID 10969820)
- zinc protoporphyrin inhibits the reaction [Resveratrol inhibits the reaction [Doxorubicin results in increased expression of TRP53 protein]] (PMID 22763982)
- [Doxorubicin co-treated with Folic Acid] results in increased expression of TRPS1 mRNA (PMID 28608983)
- [Doxorubicin co-treated with Dexrazoxane] results in decreased expression of TSPO mRNA (PMID 26873546)
- Acetylcysteine inhibits the reaction [Doxorubicin results in decreased expression of UCP2 mRNA] (PMID 29061315)
- Acetylcysteine inhibits the reaction [Doxorubicin results in decreased expression of UCP2 protein] (PMID 29061315)
- oltipraz inhibits the reaction [Doxorubicin results in decreased expression of UCP2 protein] (PMID 29061315)
- corosolic acid inhibits the reaction [Doxorubicin results in increased phosphorylation of ULK1 protein] (PMID 34296331)
- [Doxorubicin co-treated with Dexrazoxane] results in increased expression of UQCR10 mRNA (PMID 26873546)
- sodium nitrate inhibits the reaction [Doxorubicin results in increased expression of UQCRC1 protein] (PMID 21251210)
- [Docetaxel co-treated with Doxorubicin] results in increased expression of UQCRFS1 protein (PMID 20457137)
- [Doxorubicin co-treated with Dexrazoxane] results in increased expression of UQCRFS1 mRNA (PMID 26873546)
- [Doxorubicin co-treated with Dexrazoxane] results in increased expression of UQCRQ mRNA (PMID 26873546)
- 6-chloro-2,3,4,9-tetrahydro-1H-carbazole-1-carboxamide inhibits the reaction [Resveratrol inhibits the reaction [Doxorubicin results in increased expression of USP7 protein]] (PMID 25665036)
- Resveratrol inhibits the reaction [Doxorubicin results in increased expression of USP7 protein] (PMID 25665036)
- sirtinol inhibits the reaction [Resveratrol inhibits the reaction [Doxorubicin results in increased expression of USP7 protein]] (PMID 25665036)
- Doxorubicin promotes the reaction [Harmaline results in decreased expression of VEGFA mRNA] (PMID 35963316)
- Doxorubicin promotes the reaction [thymoquinone results in decreased expression of VEGFA protein] (PMID 34605108)
- Resveratrol inhibits the reaction [Doxorubicin results in decreased expression of VEGFA protein] (PMID 36925030)
- thymoquinone inhibits the reaction [Doxorubicin results in increased expression of VEGFA protein] (PMID 34605108)
- [tricarbonyldichlororuthenium (II) dimer co-treated with Doxorubicin] results in increased expression of VEGFA mRNA (PMID 21443895)
- zinc chloride inhibits the reaction [Doxorubicin results in increased expression of VEGFA mRNA] (PMID 19714248)
- [Doxorubicin co-treated with Folic Acid] results in increased expression of VMN2R94 mRNA (PMID 28608983)
- [Dexrazoxane co-treated with Doxorubicin] results in increased expression of VWF protein (PMID 30517846)
- Dexrazoxane inhibits the reaction [Doxorubicin results in increased expression of VWF protein] (PMID 30517846)
- Lovastatin inhibits the reaction [Doxorubicin results in increased expression of WEE1 mRNA] (PMID 22712078)
- [Doxorubicin co-treated with Dexrazoxane] results in increased expression of YARS2 mRNA (PMID 26873546)
- sodium nitrate inhibits the reaction [Doxorubicin results in decreased expression of YWHAZ protein] (PMID 21251210)

Effects on cell and tissue processes:
- ABCC1 gene mutant form promotes the reaction [Doxorubicin results in increased activation of cysteine-type endopeptidase activity involved in apoptotic process], in Myocytes, Cardiac, Cells, Cultured (PMID 26822305)
- Doxorubicin results in increased activation of cysteine-type endopeptidase activity involved in apoptotic process, in Myocytes, Cardiac, Cells, Cultured (PMID 26822305)
- corosolic acid inhibits the reaction [Doxorubicin results in decreased aerobic respiration], in Heart Ventricles, Myocytes, Cardiac (PMID 34296331)
- Dichloroacetic Acid inhibits the reaction [Doxorubicin results in decreased aerobic respiration], in Induced Pluripotent Stem Cells, Myocytes, Cardiac, Cells, Cultured (PMID 29653124)
- Doxorubicin results in decreased aerobic respiration, in Induced Pluripotent Stem Cells, Myocytes, Cardiac, Cells, Cultured (PMID 29653124)
- Doxorubicin results in decreased aerobic respiration, in Heart Ventricles, Myocytes, Cardiac (PMID 34296331)
- [Hesperidin co-treated with Doxorubicin] results in decreased alkaline phosphatase activity, in Serum (PMID 29481770)
- Doxorubicin affects alkaloid metabolic process, in Heart (PMID 36100043)
- [Doxorubicin affects alkaloid metabolic process] which results in increased abundance of trigonelline, in Heart (PMID 36100043)
- Doxorubicin affects amino acid metabolic process, in Heart (PMID 36100043)
- Doxorubicin affects amino acid metabolic process, in Serum (PMID 36587877)
- [Doxorubicin affects amino acid metabolic process] which affects the abundance of Arginine, in Serum (PMID 36587877)
- [Doxorubicin affects amino acid metabolic process] which affects the abundance of Asparagine, in Heart (PMID 36100043)
- [Doxorubicin affects amino acid metabolic process] which affects the abundance of Glutamine, in Serum (PMID 36587877)
- [Doxorubicin affects amino acid metabolic process] which affects the abundance of Histidine, in Heart (PMID 36100043)
- [Doxorubicin affects amino acid metabolic process] which affects the abundance of Histidine, in Serum (PMID 36587877)
- [Doxorubicin affects amino acid metabolic process] which affects the abundance of Kynurenine, in Serum (PMID 36587877)
- [Doxorubicin affects amino acid metabolic process] which affects the abundance of Lysine, in Serum (PMID 36587877)
- [Doxorubicin affects amino acid metabolic process] which affects the abundance of N-caproylglycine, in Serum (PMID 36587877)
- [Doxorubicin affects amino acid metabolic process] which affects the abundance of Ornithine, in Serum (PMID 36587877)
- [Doxorubicin affects amino acid metabolic process] which affects the abundance of Proline, in Serum (PMID 36587877)
- [Doxorubicin affects amino acid metabolic process] which affects the abundance of Tyrosine, in Serum (PMID 36587877)
- [Doxorubicin affects amino acid metabolic process] which results in decreased abundance of Citrulline, in Heart (PMID 36100043)
- [Doxorubicin affects amino acid metabolic process] which results in decreased abundance of Hydroxyproline, in Heart (PMID 36100043)
- [Doxorubicin affects amino acid metabolic process] which results in decreased abundance of Isoleucine, in Heart (PMID 36100043)
- [Doxorubicin affects amino acid metabolic process] which results in increased abundance of 2-Aminoadipic Acid, in Heart (PMID 36100043)
- [Doxorubicin affects amino acid metabolic process] which results in increased abundance of Alanine, in Heart (PMID 36100043)
- [Doxorubicin affects amino acid metabolic process] which results in increased abundance of alpha-aminobutyric acid, in Heart (PMID 36100043)
- [Doxorubicin affects amino acid metabolic process] which results in increased abundance of Arginine, in Heart (PMID 36100043)
- [Doxorubicin affects amino acid metabolic process] which results in increased abundance of Argininosuccinic Acid, in Heart (PMID 36100043)
- [Doxorubicin affects amino acid metabolic process] which results in increased abundance of Aspartic Acid, in Heart (PMID 36100043)
- [Doxorubicin affects amino acid metabolic process] which results in increased abundance of Cystathionine, in Heart (PMID 36100043)
- [Doxorubicin affects amino acid metabolic process] which results in increased abundance of Glutamic Acid, in Heart (PMID 36100043)
- [Doxorubicin affects amino acid metabolic process] which results in increased abundance of Glutamine, in Heart (PMID 36100043)
- [Doxorubicin affects amino acid metabolic process] which results in increased abundance of Glycine, in Heart (PMID 36100043)
- [Doxorubicin affects amino acid metabolic process] which results in increased abundance of Leucine, in Heart (PMID 36100043)
- [Doxorubicin affects amino acid metabolic process] which results in increased abundance of Lysine, in Heart (PMID 36100043)
- [Doxorubicin affects amino acid metabolic process] which results in increased abundance of Methionine, in Heart (PMID 36100043)
- [Doxorubicin affects amino acid metabolic process] which results in increased abundance of N-acetylalanine, in Heart (PMID 36100043)
- [Doxorubicin affects amino acid metabolic process] which results in increased abundance of N'-formylkynurenine, in Heart (PMID 36100043)
- [Doxorubicin affects amino acid metabolic process] which results in increased abundance of Phenylalanine, in Heart (PMID 36100043)
- [Doxorubicin affects amino acid metabolic process] which results in increased abundance of Proline, in Heart (PMID 36100043)
- [Doxorubicin affects amino acid metabolic process] which results in increased abundance of S-Adenosylhomocysteine, in Heart (PMID 36100043)
- [Doxorubicin affects amino acid metabolic process] which results in increased abundance of S-Adenosylmethionine, in Heart (PMID 36100043)
- [Doxorubicin affects amino acid metabolic process] which results in increased abundance of Serine, in Heart (PMID 36100043)
- [Doxorubicin affects amino acid metabolic process] which results in increased abundance of Tryptophan, in Heart (PMID 36100043)
- [Doxorubicin affects amino acid metabolic process] which results in increased abundance of Tyrosine, in Heart (PMID 36100043)
- fuzi drug herbal affects the reaction [[Doxorubicin affects amino acid metabolic process] which affects the abundance of Arginine], in Serum (PMID 36587877)
- fuzi drug herbal affects the reaction [[Doxorubicin affects amino acid metabolic process] which affects the abundance of Proline], in Serum (PMID 36587877)
- fuzi drug herbal affects the reaction [[Doxorubicin affects amino acid metabolic process] which affects the abundance of Tyrosine], in Serum (PMID 36587877)
- [fuzi drug herbal co-treated with Huang Qi] affects the reaction [[Doxorubicin affects amino acid metabolic process] which affects the abundance of Glutamine], in Serum (PMID 36587877)
- [fuzi drug herbal co-treated with Huang Qi] affects the reaction [[Doxorubicin affects amino acid metabolic process] which affects the abundance of Histidine], in Serum (PMID 36587877)
- [fuzi drug herbal co-treated with Huang Qi] affects the reaction [[Doxorubicin affects amino acid metabolic process] which affects the abundance of Kynurenine], in Serum (PMID 36587877)
- [fuzi drug herbal co-treated with Huang Qi] affects the reaction [[Doxorubicin affects amino acid metabolic process] which affects the abundance of Lysine], in Serum (PMID 36587877)
- [fuzi drug herbal co-treated with Huang Qi] affects the reaction [[Doxorubicin affects amino acid metabolic process] which affects the abundance of N-caproylglycine], in Serum (PMID 36587877)
- [fuzi drug herbal co-treated with Huang Qi] affects the reaction [[Doxorubicin affects amino acid metabolic process] which affects the abundance of Ornithine], in Serum (PMID 36587877)
- [fuzi drug herbal co-treated with Huang Qi] affects the reaction [[Doxorubicin affects amino acid metabolic process] which affects the abundance of Proline], in Serum (PMID 36587877)
- Huang Qi affects the reaction [[Doxorubicin affects amino acid metabolic process] which affects the abundance of Arginine], in Serum (PMID 36587877)
- Huang Qi affects the reaction [[Doxorubicin affects amino acid metabolic process] which affects the abundance of Glutamine], in Serum (PMID 36587877)
- Huang Qi affects the reaction [[Doxorubicin affects amino acid metabolic process] which affects the abundance of Kynurenine], in Serum (PMID 36587877)
- Huang Qi affects the reaction [[Doxorubicin affects amino acid metabolic process] which affects the abundance of Lysine], in Serum (PMID 36587877)
- Huang Qi affects the reaction [[Doxorubicin affects amino acid metabolic process] which affects the abundance of N-caproylglycine], in Serum (PMID 36587877)
